Blue light signaling pathway in stomatal guard cells
Blue Light Regulation of Stomatal Opening and the Plasma Membrane H+-ATPase. Shin-ichiro Inoue, et al. Plant Physiol. 2017 Jun;174(2):531-538. PMC5462062, F1

Blue light signaling pathway in stomatal guard cells. Arrows and a T-bar represent positive and negative regulation, respectively. The P in the white circles indicates a phosphorylation of each protein. The timescale of each peak of the key signaling events for blue light-induced stomatal opening (∼2 h) is shown as follows: phototropin activation (within 1 min), H+ pumping (∼2.5 min), hyperpolarization (several min), K+ accumulation (between 30 and 60 min). Triacylglycerol breakdown, starch degradation, and vacuolar remodeling are observed within 1 to 2 h after the start of light illumination. phot, Phototropin; 14-3-3, 14-3-3 protein; Chl., chloroplast; PAR, photosynthetically active radiation; TAG, triacylglycerol.
